Protein: SSB (small RNA binding exonuclease protection factor La)
Organism: Homo sapiens
Source: PhosphoSitePlus regulatory sites
Protein type: Transcription initiation complex
UniProt: P05455

Modified sites with a known effect (4):
- K41 sumoylation: KFLKEQIkLDEGWVP | domain La | function: molecular association, regulation; intracellular localization | protein binding: DNAH1 (induced); KIF5B (disrupted) | other binding: RNA (induced) | note: No difference in CK2-dependent SSB phosphorylation at S366 in K41R/200R mutant and WT; induces retrograde transport | PMID 17646655; 27224031
- K200 sumoylation: NEERKQNkVEAKLRA | function: molecular association, regulation | other binding: RNA (induced) | note: No difference in CK2-dependent SSB phosphorylation at S366 in K41R/200R mutant and WT | PMID 27224031
- S366 phosphorylation: GKKTKFAsDDEHDEH | function: activity, induced; activity, inhibited | process: transcription, induced; transcription, inhibited | note: inhibits recycling of RNA pol III complexes; S366A mutant had reduced viral gene expression. | PMID 10983981; 18257391; 23231081; 9054510
- T389 phosphorylation: VKRAREEtDKEEPAS | process: carcinogenesis, induced; cell motility, induced; cell growth, induced; translation, induced | note: Regulates cancer cell plasticity; CCND1 IRES-mediated translation (not Cap-dependent translation), inhibits RNA chaperon activity, regulates helix destabilization activity of La | PMID 25520193; 33477794
